A KEGG reference pathway (all organisms)

Interactions and regulation
* Key: -> activation, -| inhibition, => induced expression, =| repressed expression, --- binding, -+- dissociation, ..> indirect effect, -/- lost interaction, ... state change.
* ralF -> ARF1_2
* drrA -> RAB1A/RAB1B
* drrA is linked to 1-Phosphatidyl-1D-myo-inositol 4-phosphate (relation type not given)
* lidA --- RAB1A/RAB1B
* lidA is linked to 1-Phosphatidyl-1D-myo-inositol 4-phosphate (relation type not given)
* sidC is linked to 1-Phosphatidyl-1D-myo-inositol 4-phosphate (relation type not given)
* sdcA is linked to 1-Phosphatidyl-1D-myo-inositol 4-phosphate (relation type not given)
* C3 --- CR1
* APAF1 -> CASP9
* CASP9 -> CASP3
* CYC -> CASP9
* C3 --- the complex of ITGAM + ITGB2
* sidF -| BNIP3; BCL2L13
* legK1 -> NFKB2; NFKBIA (phosphorylation)
* NFKBIA -+- NFKB1/RELA
* sdbA -> NFKB1/RELA (indirect effect)
* lubX -> NFKB1/RELA (indirect effect)
* lubX -| CLK1_4 (ubiquitination)
* lgt1_2_3 -> HBS1
* lgt1_2_3 --- EEF1A
* EEF1A -> HSF1
* HSF1 => HSPA1_6_8
* sidI --- EEF1A; EEF1G
* fliC -> TLR5
* TLR5 -> MYD88
* MYD88 => TNF; IL1B; IL6; IL12A/IL12B; IL8; CXCL1_2_3 (indirect effect)
* Lipopolysaccharide is linked to TLR2 and TLR4 (relation type not given)
* TLR2 -> MYD88
* TLR4 -> MYD88
* fliC -> NAIP; the complex of NLRC4 + PYCARD
* NAIP -> CASP7; CASP1 (indirect effect)
* CASP1 -> IL18; IL1B
* CASP1 -> CASP7 (indirect effect)
* the complex of NLRC4 + PYCARD -> CASP1
* lepB -| RAB1A/RAB1B
* CD14 -> TLR2; TLR4

Orthologs on the map
* succinate dehydrogenase flavoprotein subunit (sdhA, frdA, K00239) [EC 1.3.5.1]: E. coli sdhA
* caspase 1 (CASP1, K01370) [EC 3.4.22.36]: human CASP1
* apoptotic protease-activating factor (APAF1, K02084): human APAF1
* caspase 3 (CASP3, K02187) [EC 3.4.22.56]: human CASP3
* flagellin (fliC, hag, K02406): E. coli fliC
* nuclear factor NF-kappa-B p105 subunit (NFKB1, K02580): human NFKB1
* tumor necrosis factor superfamily, member 2 (TNF, TNFA, K03156): human TNF
* type IV secretion system protein VirB2 (virB2, lvhB2, K03197)
* elongation factor 1-alpha (EEF1A, K03231): human EEF1A1, EEF1A2; budding yeast TEF2, TEF1
* elongation factor 1-gamma (EEF1G, K03233): human EEF1G; budding yeast YGR201C, TEF4, CAM1
* heat shock 70kDa protein 1/6/8 (HSPA1_6_8, K03283): human HSPA1A, HSPA1B, HSPA1L, HSPA2, HSPA6, HSPA8; budding yeast SSA1, SSA3, SSB1, SSA4, SSA2, SSB2
* GTP-binding protein LepA (lepA, K03596): E. coli lepA
* complement component 3 (C3, K03990): human C3
* complement component (3b/4b) receptor 1 (CR1, CD35, K04011): human CR1, CR1L
* chaperonin GroEL (groEL, HSPD1, K04077) [EC 5.6.1.7]: human HSPD1; budding yeast TCM62, HSP60; E. coli groL
* monocyte differentiation antigen CD14 (CD14, K04391): human CD14
* caspase 7 (CASP7, K04397) [EC 3.4.22.60]: human CASP7
* caspase 8 (CASP8, K04398) [EC 3.4.22.61]: human CASP8
* caspase 9 (CASP9, K04399) [EC 3.4.22.62]: human CASP9
* nuclear factor of kappa light polypeptide gene enhancer in B-cells 2 (NFKB2, K04469): human NFKB2
* interleukin 1 beta (IL1B, K04519): human IL1B
* myeloid differentiation primary response protein MyD88 (MYD88, K04729): human MYD88
* NF-kappa-B inhibitor alpha (NFKBIA, K04734): human NFKBIA
* transcription factor p65 (RELA, K04735): human RELA
* interleukin 6 (IL6, K05405): human IL6
* interleukin 12A (IL12A, K05406): human IL12A
* interleukin 12B (IL12B, K05425): human IL12B
* interleukin 18 (IL18, IL1F4, K05482): human IL18
* C-X-C motif chemokine 1/2/3 (CXCL1_2_3, GRO, K05505): human CXCL1, CXCL2, CXCL3
* integrin alpha M (ITGAM, CD11b, K06461): human ITGAM
* integrin beta 2 (ITGB2, CD18, K06464): human ITGB2
* Ras-related protein Rab-1A (RAB1A, K07874): human RAB1A; budding yeast YPT1
* Ras-related protein Rab-1B (RAB1B, K07875): human RAB1B
* ADP-ribosylation factor 1/2 (ARF1_2, K07937): human ARF1; budding yeast ARF2, ARF1
* GTP-binding protein SAR1 (SAR1, K07953) [EC 3.6.5.-]: human SAR1B, SAR1A; budding yeast SAR1
* vesicle transport protein SEC22 (SEC22, K08517): human SEC22B; budding yeast SEC22
* cytochrome c (CYC, K08738): human CYCS; budding yeast CYC7, CYC1
* heat shock transcription factor 1 (HSF1, K09414): human HSF1
* interleukin 8 (IL8, CXCL8, K10030): human CXCL8
* toll-like receptor 2 (TLR2, CD282, K10159): human TLR2
* toll-like receptor 4 (TLR4, CD284, K10160): human TLR4
* toll-like receptor 5 (TLR5, K10168): human TLR5
* structural toxin protein (hemagglutinin/hemolysin) RtxA (rtxA1, rtxA, K11022)
* apoptosis-associated speck-like protein containing a CARD (PYCARD, ASC, K12799): human PYCARD
* NLR family CARD domain-containing protein 4 (NLRC4, CARD12, K12805): human NLRC4
* baculoviral IAP repeat-containing protein 1 (NAIP, BIRC1, K12807): human NAIP
* transitional endoplasmic reticulum ATPase (VCP, CDC48, K13525): human VCP; budding yeast CDC48
* elongation factor 1 alpha-like protein (HBS1, K14416): human HBS1L; budding yeast HBS1
* BCL2/adenovirus E1B 19 kDa protein-interacting protein 3 (BNIP3, K15464): human BNIP3
* effector protein SdeA (sdeA, laiA, K15473)
* enhanced entry protein EnhC (enhC, K15474)
* enhanced entry protein LpnE (lpnE, K15475)
* VPS inhibitor protein A (vipA, K15476)
* VPS inhibitor protein D (vipD, K15477)
* VPS inhibitor protein E (vipE, K15478)
* guanine nucleotide exchange protein RalF (ralF, K15479)
* effector protein DrrA/SidM (drrA, sidM, K15480) [EC 2.7.7.108]
* effector protein LidA (lidA, K15481)
* effector protein SidC (sidC, K15482)
* effector protein SdcA (sdcA, K15483)
* inhibitor of growth protein SidF (sidF, K15484)
* Bcl-2-like protein 13 (BCL2L13, BCL-RAMBO, K15485): human BCL2L13
* serine/threonine-protein kinase LegK1 (legK1, K15486) [EC 2.7.1.-]
* effector protein SdbA (sdbA, K15487)
* E3 ubiquitin-protein ligase LubX (lubX, K15488)
* glucosyltransferase Lgt1/2/3 (lgt1_2_3, K15490)
* effector protein SidI (sidI, K15491)
* effector protein B (lepB, K15492)
* dual specificity protein kinase CLK1/4 (CLK1_4, K23561) [EC 2.7.12.1]: human CLK1, CLK4

Compounds
* Lipopolysaccharide (C00338)
* 1-Phosphatidyl-1D-myo-inositol 4-phosphate (C01277)

Name of this pathway: Legionellosis
KEGG reference pathway map05134
Class: Human Diseases > Infectious disease: bacterial

Legionellosis is a potentially fatal infectious disease caused by the bacterium Legionella pneumophila and other legionella species. Two distinct clinical and epidemiological syndromes are associated with Legionella species: Legionnaires' disease is the more severe form of the infection, which may involve pneumonia, and Pontiac fever is a milder respiratory illness. The pathogenesis of L. pneumophila is derived from its growth within lung macrophages. One of the L. pneumophila's type IV secretion systems, the Dot/Icm secretion system, is of critical importance for its ability to replicate and to cause disease. The Dot/Icm substrates modulate multiple host cell processes and in particular, redirect trafficking of the L. pneumophila phagosome and mediate its conversion into an ER-derived organelle competent for intracellular bacterial replication. L. pneumophila also manipulates host cell death and survival pathways in a way that allows continued intracellular replication.

Diseases
* Legionellosis (H00311)

Related pathways
* Apoptosis (map04210)
* Complement and coagulation cascades (map04610)
* Toll-like receptor signaling pathway (map04620)

References
* Newton HJ et al. Molecular pathogenesis of infections caused by Legionella pneumophila. Clin Microbiol Rev 23:274-98 (2010) doi:10.1128/CMR.00052-09
* Shin S and Roy CR. Host cell processes that influence the intracellular survival of Legionella pneumophila. Cell Microbiol 10:1209-20 (2008) doi:10.1111/j.1462-5822.2008.01145.x
* Ensminger AW and Isberg RR. Legionella pneumophila Dot/Icm translocated substrates: a sum of parts. Curr Opin Microbiol 12:67-73 (2009) doi:10.1016/j.mib.2008.12.004
* Chang B et al. Identification of a novel adhesion molecule involved in the virulence of Legionella pneumophila. Infect Immun 73:4272-80 (2005) doi:10.1128/IAI.73.7.4272-4280.2005
* Liu M et al. Legionella pneumophila EnhC is required for efficient replication in tumour necrosis factor alpha-stimulated macrophages. Cell Microbiol 10:1906-23 (2008) doi:10.1111/j.1462-5822.2008.01180.x
* Weber SS et al. The inositol polyphosphate 5-phosphatase OCRL1 restricts intracellular growth of Legionella, localizes to the replicative vacuole and binds to the bacterial effector LpnE. Cell Microbiol 11:442-60 (2009) doi:10.1111/j.1462-5822.2008.01266.x
* Newton HJ et al. Identification of Legionella pneumophila-specific genes by genomic subtractive hybridization with Legionella micdadei and identification of lpnE, a gene required for efficient host cell entry. Infect Immun 74:1683-91 (2006) doi:10.1128/IAI.74.3.1683-1691.2006
* De Buck E et al. The role of protein secretion systems in the virulence of the intracellular pathogen Legionella pneumophila. Microbiology 153:3948-53 (2007) doi:10.1099/mic.0.2007/012039-0
* Chong A et al. The purified and recombinant Legionella pneumophila chaperonin alters mitochondrial trafficking and microfilament organization. Infect Immun 77:4724-39 (2009) doi:10.1128/IAI.00150-09
* Cooper NR. Complement evasion strategies of microorganisms. Immunol Today 12:327-31 (1991) PMID:1721820
* Machner MP and Isberg RR. Targeting of host Rab GTPase function by the intravacuolar pathogen Legionella pneumophila. Dev Cell 11:47-56 (2006) doi:10.1016/j.devcel.2006.05.013
* Neumeister B et al. Legionella pneumophila induces apoptosis via the mitochondrial death pathway. Microbiology 148:3639-50 (2002) doi:10.1099/00221287-148-11-3639
* Laguna RK et al. A Legionella pneumophila-translocated substrate that is required for growth within macrophages and protection from host cell death. Proc Natl Acad Sci U S A 103:18745-50 (2006) doi:10.1073/pnas.0609012103
* Ge J et al. A Legionella type IV effector activates the NF-kappaB pathway by phosphorylating the IkappaB family of inhibitors. Proc Natl Acad Sci U S A 106:13725-30 (2009) doi:10.1073/pnas.0907200106
* Kubori T et al. Legionella translocates an E3 ubiquitin ligase that has multiple U-boxes with distinct functions. Mol Microbiol 67:1307-19 (2008) doi:10.1111/j.1365-2958.2008.06124.x
* Shen X et al. Targeting eEF1A by a Legionella pneumophila effector leads to inhibition of protein synthesis and induction of host stress response. Cell Microbiol 11:911-26 (2009) doi:10.1111/j.1462-5822.2009.01301.x
* Belyi Y et al. Region of elongation factor 1A1 involved in substrate recognition by Legionella pneumophila glucosyltransferase Lgt1: identification of Lgt1 as a retaining glucosyltransferase. J Biol Chem 284:20167-74 (2009) doi:10.1074/jbc.M109.008441
* Belyi Y et al. Lgt: a family of cytotoxic glucosyltransferases produced by Legionella pneumophila. J Bacteriol 190:3026-35 (2008) doi:10.1128/JB.01798-07
* Akhter A et al. Caspase-7 activation by the Nlrc4/Ipaf inflammasome restricts Legionella pneumophila infection. PLoS Pathog 5:e1000361 (2009) doi:10.1371/journal.ppat.1000361
* Palusinska-Szysz M and Janczarek M. Innate immunity to Legionella and toll-like receptors - review. Folia Microbiol (Praha) 55:508-14 (2010) doi:10.1007/s12223-010-0084-8
* PubMed ids linked to this entry: 12427954, 15972519, 16495539, 16824952, 17124169, 1721820, 18048909, 18281405, 18284575, 18363881, 18549456, 19021631, 19157961, 19343209, 19386084, 19478083, 19666608, 19687203, 20375353, 20941588
